Pathway figure: Clinical Applications and Anticancer Effects of Antimicrobial Peptides: From Bench to Bedside
Paper: Clinical Applications and Anticancer Effects of Antimicrobial Peptides: From Bench to Bedside. Ameneh Jafari, et al. Front Oncol. 2022;12:819563. PMC8904739, F5
Candidate Homo sapiens genes, from OCR of the figure and alias matching: SLC16A4, SLC16A3, ATP8A2, NDUFAB1, CPAT1, HIF1A, EPAS1, HIF3A, ARNT, ARNT2, BMAL1

Caption: The role of ACPs and HIF in regulation of glucose metabolism in cancer cells. HIF involves the induction of the Warburg effect and glucose transport. ACPs inhibit the glycolysis pathway and induce reactive oxygen species (ROS) production, which leads to cancer cell death through the apoptotic pathway. Black arrows show active glucose metabolic pathways. Green arrows and red T bars show positive and negative impacts on the pathways, respectively. GLUT1, glucose transporter 1; MCT4, monocarboxylate transporter 4 (Created with BioRender.com).
